A-kinase anchor protein 5 (gene AKAP5, UniProt P24588, HMDBP08108, locus 14q21-q24); also called A-kinase anchor protein 79 kDa, AKAP 79, AKAP-5, H21, cAMP-dependent protein kinase regulatory subunit II high affinity-binding protein

Organism: Homo sapiens
Location: Membrane
General function: Involved in protein binding
Specific function: May anchor the PKA protein to cytoskeletal and/or organelle-associated proteins, targeting the signal carried by cAMP to specific intracellular effectors. Association with to the beta2-adrenergic receptor (beta2-AR) not only regulates beta2-AR signaling pathway, but also the activation by PKA by switching off the beta2-AR signaling cascade
Domains: WSK (PF03832)

Associated metabolites:
Cyclic AMP

Gene Ontology:
Function: protein binding; binding
Process: protein targeting; intracellular protein transport; protein transport; transport; establishment of localization; signal transduction; regulation of cellular process; regulation of biological process; biological regulation

References:
PMID 12508121, PMID 1512224, PMID 1733921